Relations of Homo sapiens PFDN4 in Comparative Toxicogenomics Database, through Pathway Commons
Gene-to-gene relations here were derived automatically, often by joining two papers through a shared chemical. They need not mean that one gene acts on the other.

PFDN4 has its expression controlled by INS [PMID 28628672].
PFDN4 has its state changed by AQP7 [PMID 11972053, 32406909]; AQP9 [PMID 11972053, 19341753, 32406909]; AS3MT [PMID 28537708, 32406909]; CTSL [PMID 23968587, 32406909]; GSTO1 [PMID 16930657, 32406909]; OGA; PNP [PMID 12928150, 19248796, 32406909]; SLCO1B1 [PMID 16479312, 32406909].
PFDN4 is affected by 3-isobutyl-1-methyl-7H-xanthine [PMID 28628672]; 4,4'-sulfonyldiphenol [PMID 28628672]; Bisphenol B [PMID 34186270]; FR900359 [PMID 37730182]; N(alpha)-methyl-L-tryptophan [PMID 31054353]; Resveratrol [PMID 23557933]; aflatoxin M1 [PMID 30928695]; all-trans-retinoic acid [PMID 33167477]; arsenite(3-) [PMID 32406909]; avobenzone [PMID 31016361]; bisphenol A [PMID 34186270]; bisphenol F [PMID 34186270]; bortezomib [PMID 20977926]; copper(II) sulfate [PMID 19549813]; cyclosporin A [PMID 20106945]; dexamethasone [PMID 28628672]; dicrotophos [PMID 28302478]; doxorubicin [PMID 29803840]; enzyme inhibitor [PMID 23301498]; hydrogen peroxide [PMID 12419474]; indometacin [PMID 28628672]; ivermectin [PMID 32959892]; ozone [PMID 35430440]; sodium arsenite [PMID 12016162, 29361514]; thimerosal [PMID 27188386].
PFDN4 is affected by valproic acid [PMID 23179753, 27188386].
PFDN4 is in a complex with G3BP1.